Gluconeogenesis in Enterobacter agglomerans (Erwinia herbicola) (Pantoea agglomerans)

Class: Carbohydrate biosynthesis

Member: Phosphoenolpyruvate synthase, gene ppsA, UniProt O54457, EC 2.7.9.2
  pyruvate + ATP + H2O = phosphoenolpyruvate + AMP + phosphate + 2 H(+) [RHEA:11364]
  Cofactors: Mg(2+)
